beta-D-Galactopyranoside, (3beta)-solanid-5-en-3-yl (cpd25607) in ModelSEED biochemistry

formula C33H54NO6, charge 1, mass 559.0; SMILES C[C@H]1CC[C@@H]2[C@@H](C)[C@H]3[C@H](C[C@H]4[C@@H]5CC=C6C[C@@H](O[C@@H]7O[C@H](CO)[C@H](O)[C@H](O)[C@H]7O)CC[C@]6(C)[C@H]5CC[C@]34C)[NH+]2C1; InChIKey IDGKMGZVTKHZDA-XTTMRYAPSA-O

Synonyms: gamma-solanine

MetaCyc CPD-9213

Formed in:
- UDP-galactose + Solanidine <=> UDP + H+ + beta-D-Galactopyranoside, (3beta)-solanid-5-en-3-yl (rxn25204, EC 2.4.1.-)
- Solanidine + UDP-D-galactopyranose <=> UDP + H+ + beta-D-Galactopyranoside, (3beta)-solanid-5-en-3-yl (rxn47992)
Consumed in:
- beta-D-Galactopyranoside, (3beta)-solanid-5-en-3-yl + UDP-GLUCOSE <=> UDP + H+ + beta-solanine (rxn25205)
- UDP-glucose + beta-D-Galactopyranoside, (3beta)-solanid-5-en-3-yl <=> UDP + H+ + beta-solanine (rxn37375)